Protein: PA2G4 (proliferation-associated 2G4)
Organism: Homo sapiens
Source: PhosphoSitePlus regulatory sites
Protein type: Nuclear receptor co-regulator; Nucleolus; Transcription, coactivator/corepressor
UniProt: Q9UQ80

Modified sites with a known effect (6):
- S34 phosphorylation: IANRVLRsLVEASSS | domain Peptidase_M24 | process: carcinogenesis, induced; cell differentiation, induced; apoptosis, inhibited | PMID 25154617
- K93 sumoylation: VCHFSPLkSDQDYIL | domain Peptidase_M24 | function: sumoylation; protein stabilization; intracellular localization | process: carcinogenesis, inhibited; cell growth, inhibited; transcription, inhibited | note: mutation of either site abolishes sumoylation at other site | PMID 19946338
- T261 phosphorylation: QYGLKMKtSRAFFSE | domain Peptidase_M24 | function: activity, inhibited | process: cell growth, induced; transcription, induced | PMID 18283314
- K298 sumoylation: MGVVECAkHELLQPF | domain Peptidase_M24 | function: sumoylation; protein stabilization; intracellular localization | process: carcinogenesis, inhibited; cell growth, inhibited; transcription, inhibited | note: mutation of either site abolishes sumoylation at other site | PMID 19946338
- S360 phosphorylation: ELKALLQsSASRKTQ | function: protein stabilization; molecular association, regulation; intracellular localization | process: apoptosis, inhibited; transcription, induced; cell growth, altered | protein binding: TIF1A (induced); NPM1 (induced); Akt1 (induced) | note: enhanced rRNA synthesis; in cells stimulated with EGF;   sumoylation of NPM K263 and K230 is required for the association between NPM and PA2G4 and distribution of PA2G4 in cells; detected in mitotic cells, but not in interphase cells; phosphorylation of this site protects PA2G4 (aka Ebp1) from apoptotic degradation and promotes cell survival | PMID 16642037; 17316401; 17951246; 25691158
- S363 phosphorylation: ALLQSSAsRKTQKKK | function: molecular association, regulation; intracellular localization | process: transcription, inhibited; cell growth, altered | protein binding: SIN3A (induced); HDAC2 (induced) | note: nuclear localization | PMID 17786317
